Pyruvate Metabolism in Pseudomonas putida KT2440
Subsystem of iJN1463, a genome-scale metabolic model of Pseudomonas putida KT2440. It holds 6 reactions and 10 genes.

1. Lactaldehyde dehydrogenase, EC 1.2.1.22
   H2O + L-Lactaldehyde + Nicotinamide adenine dinucleotide → 2 H+ + L-Lactate + Nicotinamide adenine dinucleotide - reduced  (cytosol)
   Genes: aldB-I [PP_0545] or PP_2694

2. L-Lactate dehydrogenase (ubiquinone), EC 1.1.2.3
   L-Lactate + Ubiquinone-8 → Pyruvate + Ubiquinol-8  (cytosol)
   Genes: lldD [PP_4736]

3. D-lactate dehydrogenase, EC 1.1.1.28
   D-Lactate + Nicotinamide adenine dinucleotide ⇌ H+ + Nicotinamide adenine dinucleotide - reduced + Pyruvate  (cytosol)
   Genes: ldhA [PP_1649]

4. Hydroxyacylglutathione hydrolase, EC 3.1.2.6
   H2O + (R)-S-Lactoylglutathione → Reduced glutathione + H+ + D-Lactate  (cytosol)
   Genes: gloB [PP_4144]

5. Lactoylglutathione lyase, EC 4.4.1.5
   Reduced glutathione + Methylglyoxal → (R)-S-Lactoylglutathione  (cytosol)
   Genes: gloA [PP_3766]

6. D-lactate dehydrogenase
   D-Lactate + Ubiquinone-8 → Pyruvate + Ubiquinol-8  (cytosol)
   Genes: dld2 [PP_4737] or (glcD [PP_3745] and glcE [PP_3746] and glcF [PP_3747])